Possible Homo sapiens genes, matched automatically to the figure's text: ANXA7, STAT3, CCL2, APLN, IL6ST
Possible Mus musculus genes, matched automatically to the figure's text: Anxa7, Stat3, Ccl2, Apln, Il6st

Caption: In HEK293T cells with wide-type RKIP expression, RKIP bound to ANXA7 and blocked SEC-induced ANXA7 GTPase activation. In contrast, SEC increased ANXA7 GTPase activity in PC3 cells with low RKIP expression and RKIP-null HEK293T cells. Activated ANXA7 promoted AMPK phosphorylation and suppressed pro-metastatic gene expression via mTORC1/STAT3 pathway, leading to metastasis inhibition.
Paper: SEC-induced activation of ANXA7 GTPase suppresses prostate cancer metastasis. ShuYan Liu, et al. Cancer Lett. ;416:11-23. PMC5777349, F9
Pathway figure: SEC-induced activation of ANXA7 GTPase suppresses prostate cancer metastasis
